homo-gamma-linolenylethanolamide
Mus musculus, Comparative Toxicogenomics Database, MeSH C083631

Effects on cell and tissue processes:
- [Docosahexaenoic Acids affects endocannabinoid signaling pathway] which results in decreased abundance of homo-gamma-linolenylethanolamide, in Plasma (PMID 26219414)
